MNXR192863: reaction in the MetaNetX namespace

Reaction: colibactin (MNXM1119385) + NH4(+) (MNXM729302) = precolibactin 16b (MNXM1132180) + H(+) (MNXM1) + H2O (WATER)
Mass and charge balanced.

The same reaction in each source database:
- MetaCyc RXN-21101: precolibactin 16b + H2O + H+ => colibactin + ammonium
